Organism: Chara vulgaris (Common stonewort)

Member: Light-independent protochlorophyllide reductase subunit B, gene chlB, UniProt Q1ACL5, EC 1.3.7.7
  chlorophyllide a + oxidized 2[4Fe-4S]-[ferredoxin] + 2 ADP + 2 phosphate = protochlorophyllide a + reduced 2[4Fe-4S]-[ferredoxin] + 2 ATP + 2 H2O [RHEA:28202]
  Cofactors: [4Fe-4S] cluster
  Location: Plastid, chloroplast
  Evidence for the pathway: by sequence model
Member: Light-independent protochlorophyllide reductase iron-sulfur ATP-binding protein, gene chlL, UniProt Q1ACE0, EC 1.3.7.7
  chlorophyllide a + oxidized 2[4Fe-4S]-[ferredoxin] + 2 ADP + 2 phosphate = protochlorophyllide a + reduced 2[4Fe-4S]-[ferredoxin] + 2 ATP + 2 H2O [RHEA:28202]
  Cofactors: [4Fe-4S] cluster
  Location: Plastid, chloroplast
  Evidence for the pathway: by sequence model
Member: Light-independent protochlorophyllide reductase subunit N, gene chlN, UniProt Q1ACE1, EC 1.3.7.7
  chlorophyllide a + oxidized 2[4Fe-4S]-[ferredoxin] + 2 ADP + 2 phosphate = protochlorophyllide a + reduced 2[4Fe-4S]-[ferredoxin] + 2 ATP + 2 H2O [RHEA:28202]
  Cofactors: [4Fe-4S] cluster
  Location: Plastid, chloroplast
  Evidence for the pathway: by sequence model

Pathway: chlorophyll biosynthesis (light-independent) (porphyrin-containing compound metabolism) in Chara vulgaris (Common stonewort).
